Organism: Dianthus caryophyllus (Carnation) (Clove pink)

Sub-pathway: S-adenosyl-L-methionine from L-methionine
Step 1 of 1: S-adenosylmethionine synthase 2, gene SAM2, UniProt P24260, EC 2.5.1.6
  L-methionine + ATP + H2O = S-adenosyl-L-methionine + phosphate + diphosphate [RHEA:21080]
  Cofactors: Mn(2+), Mg(2+), Co(2+), K(+)
  Location: Cytoplasm
  Function: Catalyzes the formation of S-adenosylmethionine from methionine and ATP. The reaction comprises two steps that are both catalyzed by the same enzyme: formation of S-adenosylmethionine (AdoMet) and triphosphate, and subsequent hydrolysis of the triphosphate.
  Evidence for the pathway: by similarity

Pathway: S-adenosyl-L-methionine biosynthesis (amino-acid biosynthesis) in Dianthus caryophyllus (Carnation) (Clove pink).
